microRNA: hsa-miR-1292-5p
Species: Homo sapiens
Database: DIANA-TarBase

Experimentally supported targets (56):
- AARS1 (alanyl-tRNA synthetase 1)
- ANKIB1 (ankyrin repeat and IBR domain containing 1)
- AP3D1 (adaptor related protein complex 3 subunit delta 1)
- BCL10 (BCL10 immune signaling adaptor)
- BLNK (B cell linker)
- BRD4 (bromodomain containing 4)
- BTBD7 (BTB domain containing 7)
- CHPF (chondroitin polymerizing factor)
- CR2 (complement C3d receptor 2)
- DBNL (drebrin like)
- DENND2D (DENN domain containing 2D)
- DGKH (diacylglycerol kinase eta)
- EEA1 (early endosome antigen 1)
- FBRS (fibrosin)
- FGF2 (fibroblast growth factor 2)
- GNPTAB (N-acetylglucosamine-1-phosphate transferase subunits alpha and beta)
- GPAM (glycerol-3-phosphate acyltransferase, mitochondrial)
- GPR35 (G protein-coupled receptor 35)
- HMGA1 (high mobility group AT-hook 1)
- JADE1 (jade family PHD finger 1)
- JARID2 (jumonji and AT-rich interaction domain containing 2)
- KIF3B (kinesin family member 3B)
- KLHL42 (kelch like family member 42)
- KNSTRN (kinetochore localized astrin (SPAG5) binding protein)
- MALT1 (MALT1 paracaspase)
- MBD6 (methyl-CpG binding domain protein 6)
- MCL1 (MCL1 apoptosis regulator, BCL2 family member)
- NAPB (NSF attachment protein beta)
- NCOA2 (nuclear receptor coactivator 2)
- NDUFAF4 (NADH:ubiquinone oxidoreductase complex assembly factor 4)
- NF1 (neurofibromin 1)
- NUP153 (nucleoporin 153)
- PARP12 (poly(ADP-ribose) polymerase family member 12)
- PRDM2 (PR/SET domain 2)
- PRR14L (proline rich 14 like)
- PRRC1 (proline rich coiled-coil 1)
- PTP4A1 (protein tyrosine phosphatase 4A1)
- RAB11FIP1 (RAB11 family interacting protein 1)
- RBL1 (RB transcriptional corepressor like 1)
- RIMKLB (ribosomal modification protein rimK like family member B)
- RNF44 (ring finger protein 44)
- SEL1L (SEL1L adaptor subunit of SYVN1 ubiquitin ligase)
- SERTAD3 (SERTA domain containing 3)
- SLC39A14 (solute carrier family 39 member 14)
- SMARCD1 (SWI/SNF related BAF chromatin remodeling complex subunit D1)
- SNX1 (sorting nexin 1)
- SOD2 (superoxide dismutase 2)
- SUSD6 (sushi domain containing 6)
- TEFM (transcription elongation factor, mitochondrial)
- TLR10 (toll like receptor 10)
- TRIM4 (tripartite motif containing 4)
- UTP23 (UTP23 small subunit processome component)
- ZBED4 (zinc finger BED-type containing 4)
- ZNF292 (zinc finger protein 292)
- ZNF559 (zinc finger protein 559)
- ZNF638 (zinc finger protein 638)
